2-(3E-hexadecenoyl)-sn-glycero-3-phospho-(1'-sn-glycerol) (cpd25201) in ModelSEED biochemistry

formula C22H42O9P, charge -1, mass 482.0; SMILES CCCCCCCCCCCC/C=C/CC(=O)O[C@H](CO)COP(=O)([O-])OC[C@@H](O)CO; InChIKey ZRJFXKYBBNNVFV-YIXGJFGDSA-M

Synonyms: 2-16:1-lysoPG; 2-16:1-lysophosphatidylglycerol

MetaCyc CPD-8364

Formed in:
- H2O [inside] + ATP [inside] + 2-(3E-hexadecenoyl)-sn-glycero-3-phospho-(1'-sn-glycerol) [inside] => ADP [inside] + Phosphate [inside] + H+ [inside] + 2-(3E-hexadecenoyl)-sn-glycero-3-phospho-(1'-sn-glycerol) [outside] (rxn18292, EC 3.6.3.1)